Type: protein
Organism: Homo sapiens

Curated causal relations that act on it:
TRIM31 (E3 ubiquitin-protein ligase TRIM31) up-regulates the activity of [this protein] by binding.
  Evidence (PMID 24086586): Here we show that the ubiquitin E3 ligase TRIM3, also known as BERP, interacts with [this protein] via its RBCC domain   he E3-ligase function of TRIM3 is not involved in [this protein] degradation, however TRIM3 depletion reduces the motility of the motor. Together, our data suggest that TRIM3 is a regulator in the modulation of [this protein] motor function

Regulated entity: KIF21B
Identifier: O75037
Protein name: Kinesin-like protein KIF21B